Organism: Methylorubrum extorquens (strain ATCC 14718 / DSM 1338 / JCM 2805 / NCIMB 9133 / AM1) (Methylobacterium extorquens)

Sub-pathway: hydrogen sulfide from sulfite (NADPH route)
Step 1 of 1: Sulfite reductase [NADPH] hemoprotein beta-component, gene cysI (MexAM1_META1p2233), UniProt C5APZ1, EC 1.8.1.2
  hydrogen sulfide + 3 NADP(+) + 3 H2O = sulfite + 3 NADPH + 4 H(+) [RHEA:13801]
  Cofactors: siroheme, [4Fe-4S] cluster
  Function: Component of the sulfite reductase complex that catalyzes the 6-electron reduction of sulfite to sulfide. This is one of several activities required for the biosynthesis of L-cysteine from sulfate.
  Evidence for the pathway: by sequence model

Pathway: hydrogen sulfide biosynthesis (sulfur metabolism) in Methylorubrum extorquens (strain ATCC 14718 / DSM 1338 / JCM 2805 / NCIMB 9133 / AM1) (Methylobacterium extorquens).
